Reaction class: Z-Z:*-C1b:C1a-C1a
KEGG reaction class RC01210 (atom-type changes at the reaction centre, the different atoms and the matched atoms)

## Substrate-product pairs
* Se-Methyl-L-selenocysteine / Methaneselenol
* L-Selenomethionine / Methaneselenol

## Reactions
* Se-Methyl-L-selenocysteine + H2O <=> Pyruvate + Ammonia + Methaneselenol (R09366)
* L-Selenomethionine + H2O <=> Methaneselenol + Ammonia + 2-Oxobutanoate (R04770)

## Pathways
* Selenocompound metabolism (rn00450)
* Metabolic pathways (rn01100)

## Orthologs
* kynurenine---oxoglutarate transaminase / cysteine-S-conjugate beta-lyase / glutamine---phenylpyruvate transaminase [EC:2.6.1.7 4.4.1.13 2.6.1.64] (K00816)
* cystathionine gamma-lyase [EC:4.4.1.1] (K01758)
* methionine-gamma-lyase [EC:4.4.1.11] (K01761)
